A KEGG ortholog group

## Reactions catalysed
- Salicylaldehyde + Pyruvate <=> trans-o-Hydroxybenzylidenepyruvate + H2O (R05136)

## Pathways
- Naphthalene degradation (map00626)
- Metabolic pathways (map01100)
- Microbial metabolism in diverse environments (map01120)
- Degradation of aromatic compounds (map01220)

## Modules
- Naphthalene degradation, naphthalene => salicylate (M00534)

## Functional classification
- Enzymes > 4. Lyases > 4.1  Carbon-carbon lyases > 4.1.2  Aldehyde-lyases > 4.1.2.45  this ortholog
- Dioxygenases [br01602.html] > Dioxygenases in aromatic ring cleavage

Name of this ortholog: trans-o-hydroxybenzylidenepyruvate hydratase-aldolase
KEGG ortholog K14585
Symbol: nahE
EC: 4.1.2.45

## Cross-references
- GO: 0018813

## References
- Peng RH et al. Microbial biodegradation of polyaromatic hydrocarbons. FEMS Microbiol Rev 32:927-55 (2008) doi:10.1111/j.1574-6976.2008.00127.x
- Keck A et al. Identification and functional analysis of the genes for naphthalenesulfonate catabolism by Sphingomonas xenophaga BN6. Microbiology 152:1929-40 (2006) doi:10.1099/mic.0.28783-0
